Indinavir
Homo sapiens, Comparative Toxicogenomics Database, MeSH D019469

Indinavir results in increased expression of mRNA:
- DDIT3, EIF2AK3, HSPA5, P4HB (PMID 32535746)

Indinavir results in decreased expression of protein:
- ADIPOQ, LEP (PMID 17668557)
- CRP (PMID 15622323)

Indinavir results in increased expression of protein:
- CCL2, CCL3, IL6 (PMID 17668557)

Indinavir results in decreased secretion of protein:
- APOB, APOC3 (PMID 32535746)

Indinavir results in decreased expression of mRNA:
- APOC3, MTTP (PMID 32535746)

Indinavir results in decreased activity of protein:
- ABCB11 (PMID 20829430)

Interactions in context:
- Indinavir inhibits the reaction [ABCB11 protein results in increased transport of Taurocholic Acid] (PMID 24014644)
- diphenyleneiodonium inhibits the reaction [Indinavir results in decreased expression of ADIPOQ protein] (PMID 17668557)
- Indinavir inhibits the reaction [ADIPOQ protein modified form results in increased uptake of Deoxyglucose] (PMID 29991592)
- diphenyleneiodonium inhibits the reaction [Indinavir results in increased expression of CCL2 protein] (PMID 17668557)
- diphenyleneiodonium inhibits the reaction [Indinavir results in increased expression of IL6 protein] (PMID 17668557)
- diphenyleneiodonium inhibits the reaction [Indinavir results in decreased expression of LEP protein] (PMID 17668557)
- SLC25A19 protein affects the susceptibility to [Stavudine co-treated with Lamivudine co-treated with Indinavir] (PMID 15951836)
- SLC25A19 protein affects the susceptibility to [Zidovudine co-treated with Lamivudine co-treated with Indinavir] (PMID 15951836)
- Indinavir inhibits the reaction [Lipopolysaccharides results in increased secretion of TNF protein] (PMID 15388451)

Effects on cell and tissue processes:
- Indinavir affects lipid biosynthetic process, in Liver, Cell Line, Tumor (PMID 32535746)
- [Indinavir affects lipid biosynthetic process] which results in decreased abundance of Lipids, in Liver, Cell Line, Tumor (PMID 32535746)
- Indinavir results in increased neutral lipid biosynthetic process, in Liver, Cell Line, Tumor (PMID 32535746)
- Indinavir results in increased neutral lipid biosynthetic process, in Hepatocytes, Cells, Cultured (PMID 32535746)
- Indinavir results in decreased xenobiotic metabolic process, in Microsomes, Liver (PMID 11824416)
- [Indinavir results in decreased xenobiotic metabolic process] which results in decreased metabolism of Saquinavir, in Microsomes, Liver (PMID 11824416)
